Reaction: H2O + NADP+ + CDP-4-dehydro-3,6-dideoxy-D-glucose <-> H+ + NADPH + CDP-4-dehydro-6-deoxy-D-glucose (SABIO-RK)